ZC2HC1C: innate immunity interactions
Curated in InnateDB. Organism: Homo sapiens.

- TRIM23 interacts with ZC2HC1C (physical association). two hybrid, PMID 25416956